Pathway figure: In Vitro Analysis of Deoxynivalenol Influence on Steroidogenesis in Prostate
Paper: In Vitro Analysis of Deoxynivalenol Influence on Steroidogenesis in Prostate. Kinga Anna Urbanek, et al. Toxins (Basel). 2021 Oct;13(10):685. PMC8539121, F1
Text mining of the figure suggests these Homo sapiens genes: STAR, CYP11A1, CYP17A1, HSD17B3

Caption: Schematic representation of possible hormone disruptive effects of DON in the human steroidogenic pathway. CYP11A1—Cytochrome P450 Family 11 Subfamily A Member 1; CYP17A1—Cytochrome P450 Family 17 Subfamily A Member 1; CYP19A1 a/b—Cytochrome P450 Family 19 Subfamily A Member 1 a/b; HSD3B1—3 Beta- And Steroid Delta- Isomerase 1; HSD17B3—Hydroxysteroid 17-Beta Dehydrogenase 3; StAR—Steroidogenic acute regulatory protein.
